Pathway figure: Genetic Alterations of D-Catenin/NPRAP/Neurojungin (CTNND2): Functional Implications in Complex Human Diseases
Paper: Genetic Alterations of δ-Catenin/NPRAP/Neurojungin (CTNND2): Functional Implications in Complex Human Diseases. Qun Lu, et al. Hum Genet. 2016 Oct;135(10):1107-1116. PMC5021578, Figure 2
Automatic matches of the figure's words to Homo sapiens gene names (unchecked): CDH1, CTNNB1, AR, GSK3B, APC, CDC42, RHO

Caption: The signaling of δ-catenin is highlighted in brown arrows. Overexpression of δ-catenin in prostate cancer (PCa) leads to increased β-catenin levels leading to its translocation to the nucleus to promote LEF-1-mediated and androgen receptor (AR) dependent transcription. Wnt-signaling also leads to β-catenin translocation. Wnt-GSK-dependent proteolysis of β-catenin is highlighted in blue. GSK phosphorylates β-catenin that signals ubiquitination/proteasome degradation. The box highlights the noncanonical/Rho GTPase pathway of δ-catenin involvement in Wnt signaling. Rho GTPases are mediators of Wnt signaling (highlighted in black). δ-Catenin can interrupt Rho GTPase signaling thus affecting actin-mediated dendritic and spine morphogenesis.
